CLC1 (SGD:S000003399)
Organism: Saccharomyces cerevisiae S288C
Type: Gene Ontology causal activity model

Annotated activities:
- CLC1 acts in positive regulation of endocytosis [PMID 21849475]
- CLC1 acts in protein-containing complex assembly (input CHC1; output clathrin coat) [PMID 27062026]
- CLC1 acts in endocytosis [PMID 16643280]
- CLC1 has structural molecule activity [PMID 9171338]
Other statements:
- CLC1 (located in trans-Golgi network) [PMID 27062026]
- CLC1 (part of clathrin vesicle coat) [PMID 9171338]